Secondary metabolite biosynthesis in Mycena rosella (Pink bonnet) (Agaricus rosellus)

Class: Secondary metabolite biosynthesis

Member: Methyltransferase/ribosomally synthesized type I borosin cyclic peptide precursor mroMa1, UniProt P9WEN2, EC 2.1.1.-
  Function: Fusion protein of the methyltransferase mroM1 and a type I borosin core peptide; part of the gene cluster that mediates the biosynthesis of a type I borosin, a highly methylated cyclic peptide with potent biological activities (PubMed:31117659). Type I borosins derive from the C-terminus of the fusion protein, and it is the same protein that methylates its own C-terminus using S-adenosyl methionine (SAM) (PubMed:31117659). The C-terminus is subsequently cleaved off and macrocyclized by a prolyloligopeptidase to give the final product (By similarity).
  Evidence for the pathway: curator inference (PMID:31117659)
